SynGO synapse annotation of Prickle1
Organism: Mus musculus
Type: Gene Ontology causal activity model
Rationale: Prickle1 (PK1) and Prickle2 (PK2) are involved in synapse formation and maintenance. Figure 1, S2: Authors used the CRISPR-Cas9 system to knockout Prickle1/Prickle2 after axon development was finished, to avoid secondary and indirect effects on synapse formation, and observed strongly reduced synapse formation. "We then quantified the number of glutamatergic synapses using immunostaining with presynaptic (Bassoon) and postsynaptic (PSD-95) markers and observed an average of 58.5% reduction in the number of synapses in PK1 knockout and an average of 43.5% decrease in PK2 knockout. These results suggest that both PK1 and PK2 are required for synapse formation during development." These findings were confirmed using conditional knockouts in Figure 2. Authors further investigated Prickle2 PPIs, but not Prickle1.. Experimental description: All experiments were performed on mice. M&M: "Dissociated hippocampal neurons were prepared from embryonic day 18 (E18) mouse hippocampi" antibodies: anti-PK1 (Proteintech, 22589-1-AP) anti-PK2 (Millipore Sigma, MABN1529) Schematic of the designs of the PK1 and PK2 cKO mice using the CRISPR-Cas9 system is shown in Figure 2.
Gene products: Prickle1

Annotated activities:
1. activity of Prickle1 [cell-based assay, confocal microscopy, immunodetection assay, knockout, super-resolution microscopy: PMID 34613779]
   part of: regulation of postsynaptic density assembly (occurs in glutamatergic synapse (part of hippocampal formation)) [PMID 34613779]